Relations of Homo sapiens LCE3A in Comparative Toxicogenomics Database, through Pathway Commons
Pathway Commons computed the links between genes from records about chemicals. Many just mean that two genes share a chemical or a treatment in the cited papers.

LCE3A is affected by 2,3,7,8-tetrachlorodibenzodioxine [PMID 21835898, 23152189]; 4,4'-sulfonyldiphenol [PMID 31601247]; Arsenic [PMID 32525701]; CGP 52608 [PMID 28238834]; Lactic Acid [PMID 30851411]; N(alpha)-methyl-L-tryptophan [PMID 31054353]; benzo[a]pyrene [PMID 27901495]; paracetamol [PMID 22230336, 26690555]; valproic acid [PMID 29154799].
LCE3A is in a complex with RORA.